DIP2B (Homo sapiens): relations recorded in Comparative Toxicogenomics Database
Gene-to-gene relations here were derived automatically, often by joining two papers through a shared chemical. They need not mean that one gene acts on the other.

DIP2B has its state changed by AQP7 [PMID 11972053, 32406909]; AQP9 [PMID 11972053, 19341753, 32406909]; AS3MT [PMID 28537708, 32406909]; CTSL [PMID 23968587, 32406909]; GSTO1 [PMID 16930657, 32406909]; PNP [PMID 12928150, 19248796, 32406909]; SLCO1B1 [PMID 16479312, 32406909].
DIP2B is affected by (-)-epigallocatechin 3-gallate [PMID 22079256]; 2,2',4,4'-Tetrabromodiphenyl ether [PMID 31675489]; 2,3,7,8-tetrachlorodibenzodioxine [PMID 20106945, 21632981]; 2,4-dibromophenyl 2,4,6-tribromophenyl ether [PMID 31675489]; 2-methylcholine [PMID 21179406]; 3,3',5,5'-tetrabromobisphenol A [PMID 31675489]; 4,4'-sulfonyldiphenol [PMID 31601247]; Aflatoxin B2 alpha [PMID 30157460]; FR900359 [PMID 37730182]; Resveratrol [PMID 23557933]; acrylamide [PMID 32763439]; aristolochic acid A [PMID 33212167]; arsenite(3-) [PMID 32406909]; benzo[a]pyrene [PMID 20064835, 20106945, 21632981]; benzo[a]pyrene diol epoxide I [PMID 19150397]; bisphenol A [PMID 29275510, 30816183, 31601247, 31675489, 34947998]; bisphenol F [PMID 31601247]; butanal [PMID 26079696]; caffeine [PMID 35688186]; coumarin [PMID 35688186]; decabromodiphenyl ether [PMID 31675489]; dicrotophos [PMID 28302478]; fulvestrant [PMID 31601247]; hexadecanoic acid [PMID 28073184]; ivermectin [PMID 32959892].
DIP2B is affected by ozone [PMID 35430440]; perfluorooctanoic acid [PMID 26879310]; potassium chromate [PMID 22079256]; valproic acid [PMID 29154799].
DIP2B is in a complex with G3BP1.